Caption: Mechanisms of glucagon-like peptide 1 release from enteroendocrine L cell. Glucagon-like peptide 1 (GLP-1) release from L-cells is regulated by direct nutrient sensing via receptors and channels on apical processes or indirectly via neuro-hormonal mechanisms[,,,]. A: Nutrient signals. Carbohydrates: Glucose derived from carbohydrate metabolism is the most potent stimuli for GLP-1 secretion. Glucose can trigger GLP-1 release by two mechanisms: (1) the sodium-glucose cotransporter-1 (SGLT-1) couples the transport of glucose with Na ions. Na = influx leads to membrane depolarization (ΔΨ) (red arrows); and (2) glucose metabolism generates adenosine triphosphate (ATP). Elevated intracellular ATP concentrations [ATP]i close KATP channels and leads to membrane depolarization (ΔΨ) (green arrows). Both routes to membrane depolarisation increase intracellular Ca levels ([Ca2+]i) by opening L-type Ca channels. Elevated [Ca2+]i triggers the exocytosis of GLP-1 secretory granules located at the basolateral surface of the enteroendocrine L cell (dashed lines). Fats: Fats are potent stimuli for GLP-1 secretion. Free fatty acids (FFA) (blue arrows) interact with G-protein coupled receptors (GPCRs) that trigger Ca2+ release from internal stores and also activate protein kinase C (PKC). FFA derivates (purple arrows) interact with GPCRs that activate second messenger systems involving adenylate cyclase (AC) and cyclic AMP (cAMP) which increases [Ca2+]i. Bile acids (orange arrows) and short chained fatty acids (not shown) also increase [Ca2+]i by GPCR interactions. Proteins: Protein is a weak stimulator of GLP-1 release when compared with sugars and lipids. Amino acids (AA) derived from protein breakdown are transported intracelluarly with Na+via Na+ dependent AA transporters. Na+ influx causes membrane depolarization and elevated [Ca2+]i with resultant GLP-1 exocytosis (pink arrows); B: Hormonal signals. Somatostatin inhibits GLP-1 release by blocking AC activation (light blue arrows). The peripheral adiposity signals leptin (yellow arrows) and insulin (brown arrows) are thought to stimulate GLP-1 release via activation of mitogen-activated protein kinase (MAPK) signalling pathway; C: Neural signals. Acetylcholine binding to muscarinic receptors (M1R, M2R) elevates [Ca2+]I stimulating GLP-1 release (grey arrows). GRP is though to stimulate GLP-1 release in association with the activation of mitogen activated protein kinase kinase (MAPKK) and subsequent phosphorylation and activation of MAPK (not shown).
Paper: Glucagon-like peptide 1 in the pathophysiology and pharmacotherapy of clinical obesity. Ananthi Anandhakrishnan, et al. World J Diabetes. 2016 Dec 15;7(20):572-598. PMC5155232, F5
Pathway figure: Glucagon-like peptide 1 release from enteroendocrine L cell
